Reaction: 2 Na(+) [side 1] + 2'-deoxyinosine [side 1] = 2 Na(+) [side 2] + 2'-deoxyinosine [side 2]
Mass and charge balanced. Transport between compartments.

The same reaction in each source database:
- BiGG: Deoxyinosine [cytosol] + 2 Sodium [cytosol] = Deoxyinosine [extracellular] + 2 Sodium [extracellular]
- VMH: 2 Sodium [extracellular] + Deoxyinosine [extracellular] => 2 Sodium [cytosol] + Deoxyinosine [cytosol]

Names: HMR 6365

Source identifiers: BiGG HMR_6365, VMH HMR_6365
MetaNetX MNXR158825
